Haploinsufficient tumor suppressor genes
Haploinsufficient tumor suppressor genes. Kazushi Inoue, et al. Adv Med Biol. ;118:83-122. PMC5494974, F5

The solid lines represent the plasma membrane, and the discontinuous lines show the nuclear membrane. TGFβ binds to two distinct receptor types, known as type I and type II. Both type I and type II receptors contain serine/threonine kinase domains in their intracellular portions. The type II receptor kinases are constitutively active. When they bind to the ligand, they form hetero-tetrameric complexes composed of two molecules each of type I and type II receptors. In the hetero-tetrameric receptor I and II complexes, type II receptor kinases transphosphorylate the GS-domain of type I receptor, which, in turn, phosphorylate intracellular substrates. Smad proteins are major signaling molecules acting downstream of the serine/threonine kinase TGFβ receptors. Smads are classified into three subclasses, i.e. receptor-regulated Smads (R-Smads), common-partner Smad (co-Smad: Smad 4), and inhibitory Smads (I-Smads).After activation of TGFβRI, the signal activates Smad2 and Smad3 proteins bound to the receptors, by phosphorylation of their C-terminal (SXS motif) residues. The next step is formation of a functional trimeric complex by phosphorylated R-Smad and Smad4, and then this complex is translocated to the nucleus, where it regulates the transcription of TGFβ1-dependent genes; thus Smads have the activity of transcription factors. The activity of TGFβ signaling pathway is regulated by a negative regulatory feedback loop mediated by I-Smads (Smads inhibitors): Smad 6 and 7. They are able to interact with membrane receptors by forming stable complex with activated TGFβRI, and thus impairing their interaction with the R-Smad (inhibition of their phosphorylation). Smad7 expression is induced by TGFβ, leading to inhibition of the cellular response to this cytokine. Smad7 has been shown to promote recruitment of E3 ubiquitin ligases, including Smad ubiquitin regulatory factors (Smurf1/2) into the receptor complex. Binding of Smad7 and Smurf to the receptor complex also results in competitive inhibition of Smad2/3 binding to TGFβRI. Direct Interaction of Ski with either Smad3 or Smad4 is necessary and sufficient for Ski-mediated repression of TGFβ signaling ().Lkb1 is a well-studied tumor suppressor kinase that regulates cell growth and polarity. It encodes a serine-threonine kinase that directly phosphorylates and activates AMPK, a central metabolic sensor (). Lkb1 is capable of phosphorylating Smad4 on its DNA-binding domain, inhibiting Smad4 from binding to either TGFβ- or bone morphogenetic protein-specific promoter sequences, thereby Smad4-dependent transcription (). Lkb1 activates AMPK and send signals to Foxo3, Tsc1/2, p53, fatty acid synthase, and other molecules, which enforces metabolic checkpoints for regulating cell growth and metabolism.

Possible Homo sapiens genes, matched automatically to the figure's text: SMAD7, FOXO3, TSC1, TSC2, SMAD2, SMURF2, SMURF1, SMAD4, SKI
